Organism: Nitrobacter winogradskyi (strain ATCC 25391 / DSM 10237 / CIP 104748 / NCIMB 11846 / Nb-255)

Sub-pathway: dUMP from dCTP (dUTP route)
Step 2 of 2: Deoxyuridine 5'-triphosphate nucleotidohydrolase, gene dut (Nwi_0044), UniProt Q3SWM9, EC 3.6.1.23
  dUTP + H2O = dUMP + diphosphate + H(+) [RHEA:10248]
  Cofactors: Mg(2+)
  Function: This enzyme is involved in nucleotide metabolism: it produces dUMP, the immediate precursor of thymidine nucleotides and it decreases the intracellular concentration of dUTP so that uracil cannot be incorporated into DNA.
  Evidence for the pathway: by sequence model

Pathway: dUMP biosynthesis (pyrimidine metabolism) in Nitrobacter winogradskyi (strain ATCC 25391 / DSM 10237 / CIP 104748 / NCIMB 11846 / Nb-255).
